Lysine Methyltransferase SETD7 (SET7/9) Regulates ROS Signaling through mitochondria and NFE2L2/ARE pathway
Lysine Methyltransferase SETD7 (SET7/9) Regulates ROS Signaling through mitochondria and NFE2L2/ARE pathway. Shuying He, et al. Sci Rep. 2015;5:14368. PMC4593030, F7

SETD7 mediates redox signal through both transcriptional regulation and post-translational modification: 1) SETD7 modulates mitochondria functions through negative regulation of PPARGC1A activity; 2) SETD7 inhibits the expression of NFE2L2 and its downstream antioxidant genes (HOMX1, TXN). This may be due to the interaction between NFE2L2 and SETD7 that leads to methylation and inhibition of NFE2L2 stability. 3) Through histone 3 lysine 4 monomethylation (H3K4me1), SETD7 stimulates the transcription activity of NF-ĸB and its downstream cytokine IL-6 and IL-8 production in response to ROS stimulation.

Candidate Homo sapiens genes, from OCR of the figure and alias matching: SETD7, PPARGC1A, NFE2L2, CAT, SOD2, TXN
